# TFAP2C
Type: protein
Organism: Homo sapiens
Identifier: Q92754
Protein name: Transcription factor AP-2 gamma

Curated causal relations that act on it:
- SOX17/POU5F1 (complex: POU5F1, SOX17) increases the expression of TFAP2C by transcriptional regulation.
  Evidence (PMID 31583686): Both SOX2 and SOX17 are able to partner with OCT4 and, as a consequence, recognize and bind specific binding motifs.6, 7 In human and mouse ESCs, SOX2/OCT4 bind to canonical motifs (CTTTGTCATGCAAAT-like), which are composite SOX (CATTGTC-like) and OCT (ATGCAAAT-like) motifs This way SOX17 and SOX2 regulate a common set of pluripotency and GC-related genes (PRDM14, DPPA4, TDGF1, NANOG, LIN28A, TRIM71, OTX2, PIM2) (Fig. 6). Additionally, in TCam-2 cells SOX17 binds to compressed motifs or SOX motifs (not bound by SOX2 in ECs), thereby regulating the PGC specifiers PRDM1 and TFAP2C, the GC-related genes NANOS3 and BMP7 and the cancer-related genes MYC and IGF1 (Fig. 6). In 2102EP cells, SOX2 further binds canonical elements or SOX motifs (not bound by SOX17 in TCam-2), regulating additional pluripotency genes (GDF3, LEFTY2, SALL4, SOX2 and POU5F1) (Fig. 6).